MetaCyc pathway class: Volatile Benzenoid Biosynthesis

ModelSEED biochemistry holds 4 reactions in this class.

Broader classes: Aromatic Compound Biosynthesis

Reactions placed directly in the class:
rxn16369 | benzoyl-CoA:benzyl alcohol O-benzoyltransferase | Benzoyl-CoA + Phenylcarbinol <=> CoA + Benzyl benzoate | EC 2.3.1.196; dG'0 -1.7 +/- 0.6 kcal/mol (eQuilibrator)
rxn24198 | RXN-6722.c | S-Adenosyl-homocysteine + methylbenzoate => S-Adenosyl-L-methionine + Benzoate | EC 2.1.1.273
rxn24199 | RXN-6723.c | S-Adenosyl-L-methionine + SALC <=> S-Adenosyl-homocysteine + Methyl salicylate | EC 2.1.1.274
rxn24202 | RXN-6762.c | Acetyl-CoA + Phenylcarbinol <=> CoA + benzylacetate | EC 2.3.1.224, 2.3.1.84; dG'0 -0.2 +/- 0.5 kcal/mol (eQuilibrator)